(S)-(-)-citronellal + NADP(+) + H2O = (S)-(-)-citronellate + NADPH + 2 H(+)
Rhea reaction RHEA:60740

Left side:
- (S)-(-)-citronellal [(S)-(−)-citronellal]: CHEBI:368; formula C10H18O, charge 0; SMILES CC(C)=CCC[C@H](C)CC=O
- NADP(+) [NADP(3−)]: CHEBI:58349; formula C21H25N7O17P3, charge -3; SMILES NC(=O)c1ccc[n+]([C@@H]2O[C@H](COP(=O)([O-])OP(=O)([O-])OC[C@H]3O[C@@H](n4cnc5c(N)ncnc54)[C@H](OP(=O)([O-])[O-])[C@@H]3O)[C@@H](O)[C@H]2O)c1
- H2O [water]: CHEBI:15377; formula H2O, charge 0; SMILES O
Right side:
- (S)-(-)-citronellate [(S)-citronellate]: CHEBI:143914; formula C10H17O2, charge -1; SMILES CC(C)=CCC[C@H](C)CC(=O)[O-]
- NADPH [NADPH(4−)]: CHEBI:57783; formula C21H26N7O17P3, charge -4; SMILES NC(=O)C1=CN([C@@H]2O[C@H](COP(=O)([O-])OP(=O)([O-])OC[C@H]3O[C@@H](n4cnc5c(N)ncnc54)[C@H](OP(=O)([O-])[O-])[C@@H]3O)[C@@H](O)[C@H]2O)C=CC1
- 2 x H(+) [hydron]: CHEBI:15378; formula H, charge 1; SMILES [H+]
Reaction SMILES (left to right): [H]C(=O)C[C@@H](C)CCC=C(C)C.NC(=O)C1=CC=C[N+]([C@@H]2O[C@H](COP(=O)([O-])OP(=O)([O-])OC[C@H]3O[C@@H](N4C=NC5=C4N=CN=C5N)[C@H](OP(=O)([O-])[O-])[C@@H]3O)[C@@H](O)[C@H]2O)=C1.[H]O[H]>>CC(C)=CCC[C@H](C)CC(=O)[O-].NC(=O)C1=CN([C@@H]2O[C@H](COP(=O)([O-])OP(=O)([O-])OC[C@H]3O[C@@H](N4C=NC5=C4N=CN=C5N)[C@H](OP(=O)([O-])[O-])[C@@H]3O)[C@@H](O)[C@H]2O)C=CC1.[H+].[H+]
Status: approved, chemically balanced.
Gene Ontology function: GO:0033721 aldehyde dehydrogenase (NADP+) activity
Specific form of: an aldehyde + NADP(+) + H2O = a carboxylate + NADPH + 2 H(+) (RHEA:11888)

Enzymes curated in Swiss-Prot (1 proteins, 1 organisms):
- Tanacetum cinerariifolium (Dalmatian daisy) (Chrysanthemum cinerariifolium): ALDH1, Aldehyde dehydrogenase 1 (A0A2I7G3B0; physiological direction left-to-right; experimental; PMID:29122986)

Literature: PMID:29122986
